MNXR187452: reaction in the MetaNetX namespace

Reaction: N-debenzoyl-(3'-RS)-2'-deoxytaxol (MNXM3066) + Reduced flavin (MNXM728242) + O2 (MNXM735438) = 3'-N-debenzoyltaxol (MNXM3067) + Flavin (MNXM729101) + H2O (WATER)
Not balanced or not checked.
Compounds:
- N-debenzoyl-(3'-RS)-2'-deoxytaxol (MNXM3066; metacycM:CPD-12845), C40H48NO12, charge 1, SMILES CC(=O)O[C@H]1C(=O)[C@@]2(C)[C@H]([C@H](OC(=O)C3=CC=CC=C3)[C@]3(O)C[C@H](OC(=O)C[C@@H]([NH3+])C4=CC=CC=C4)C(C)=C1C3(C)C)[C@]1(OC(C)=O)CO[C@@H]1C[C@@H]2O
- Reduced flavin (MNXM728242; seedM:cpd21035), C12H11N4O2*, charge 0, SMILES [*]N1C2=CC(C)=C(C)C=C2NC2C(=O)NC(=O)N=C21
- O2 (MNXM735438; chebi:15379), O2, charge 0, SMILES O=O
- 3'-N-debenzoyltaxol (MNXM3067; chebi:63863), C40H48NO13, charge 1, SMILES CC(=O)O[C@H]1C(=O)[C@@]2(C)[C@H]([C@H](OC(=O)C3=CC=CC=C3)[C@]3(O)C[C@H](OC(=O)[C@H](O)[C@@H]([NH3+])C4=CC=CC=C4)C(C)=C1C3(C)C)[C@]1(OC(C)=O)CO[C@@H]1C[C@@H]2O
- Flavin (MNXM729101; seedM:cpd11630), C12H9N4O2*, charge 0, SMILES [*]N1C2=CC(C)=C(C)C=C2N=C2C(=O)NC(=O)N=C21
- H2O (WATER; mnx:WATER), H2O, charge 0, SMILES [H]O[H]

The same reaction in each source database:
- ModelSEED rxn47456: O2 + Reduced flavin + N-debenzoyl-(3'-RS)-2'-deoxytaxol = H2O + H+ + Flavin + 3'-N-Debenzoyltaxol
